MNXR193415: acetyl-CoA C-acyltransferase

Reaction: a long-chain 2-methyl fatty acyl-CoA + propanoyl-CoA = a long-chain 2-methyl-3-oxoacyl-CoA + CoA
Not balanced or not checked.
EC numbers: 2.3.1.16 (acetyl-CoA C-acyltransferase)

The same reaction in each source database:
- MetaCyc RXN-21787: a long-chain 2-methyl fatty acyl-CoA + propanoyl-CoA <= a long-chain 2-methyl-3-oxoacyl-CoA + coenzyme A
